Reaction: NADH + H(+) + 5alpha-pregnane-3,20-dione = 3alpha-hydroxy-5alpha-pregnan-20-one + NAD(+)
Mass and charge balanced.

The same reaction in each source database:
- BiGG: Nicotinamide adenine dinucleotide + Allopregnanolone = H+ + Nicotinamide adenine dinucleotide - reduced + 5alpha-Pregnane-3,20-dione
- MetaCyc: allopregnanolone + NAD+ => 5alpha-dihydroprogesterone + NADH + H+
- Rhea: 3alpha-hydroxy-5alpha-pregnan-20-one + NAD(+) = 5alpha-pregnane-3,20-dione + NADH + H(+)
- SABIO-RK: NAD+ + 3alpha-Hydroxy-5alpha-pregnan-20-one = NADH + H+ + 5alpha-Pregnane-3,20-dione
- VMH: h + Nicotinamide adenine dinucleotide - reduced + 5alpha-Pregnane-3,20-dione => Nicotinamide adenine dinucleotide + allopregnanolone

Names: 3Alpha-Hydroxysteroid 3-Dehydrogenase (Si-Specific); 3(or 17)alpha-hydroxysteroid dehydrogenase; 3alpha-hydroxysteroid dehydrogenase (Re-specific)
EC numbers: 1.1; 1.1.1; 1.1.1.209 (3(or 17)alpha-hydroxysteroid dehydrogenase); 1.1.1.213 (3alpha-hydroxysteroid dehydrogenase (Re-specific))
Source identifiers: BiGG RE2154C, MetaCyc RXN66-570, Rhea 41980, SABIO-RK 7759, VMH RE2154C
MetaNetX MNXR192031
